PDK2
Organism: Homo sapiens

Complexes listed under this subunit:
PDK2 x2 [PDB; PDB:6lio, PDB:6lin, PDB:6lil, PDB:7vbv]